EC 3.2.1.1: alpha-amylase (BRENDA) (part 36 of 48)

Temperature optimum (continued):
- 50 °C; Limosilactobacillus fermentum, Bacillus subtilis, Aspergillus awamori, Niallia circulans, Pseudomonas sp., Aspergillus oryzae, Saitozyma flava, Eleusine coracana, Alkalimonas amylolytica, Tecia solanivora, Bacillus sp. (in: Bacteria), Oryzias latipes, Aspergillus flavus, Corallococcus sp. EGB, Trichoderma pseudokoningii, Thermus sp., Eisenia fetida, Pseudomonas sp. K6-28-040, Zunongwangia profunda, Laceyella sacchari [Sen 1986, Takasaki 1985, Bhella 1985, Takasaki 1983, Kindle 1983, Kato 1975, Chang 1995, Wanderley 2004, Nirmala 2003, Ramachandran 2004, Patel 2005, Wang 2006, Valencia-Jimenez 2008b, Yadav 2009, Mizutani 2012, Karim 2018, Zhou 2018, Bhanja Dey 2015, Abdulaal 2018, Homaei 2016, Shukla 2016]
- 50 °C (2 maxima, intestine alpha-amylase, muscle alpha-amylase); Ascaris suum [Zoltowska 2001]
- 50 °C (Amy I and Amy II); Eisenia fetida [Ueda 2008]
- 50 °C (alpha-amylase II); Halalkalibacterium halodurans [Murakami 2007]
- 50 °C (assay at); Bacillus cereus, Bacillus licheniformis, Haliotis discus discus [Mitsuiki 2005, Nikapitiya 2009, Priyadharshini 2010b]
- 50 °C (assay at, substrate raw starch); Bacillus sp. (in: Bacteria) [Chi 2010]
- 50 °C (at pH 4.6, in presence of 0.005 M Na2-EDTA); Aspergillus flavus [Ali 1989]
- 50 °C (enzyme form Amyl I); Aspergillus awamori [Anindyawati 1998]
- 50 °C (in absence of CaCl2); Cryptococcus sp. (in: Fungi) [Iefuji 1996]
- 50 °C (in buffer containing 4.3 M NaCl, pH 7.0); Haloarcula sp. [Fukushima 2005]
- 50 °C (isozymes AI-2 and AII); Meretrix lusoria [Tsao 2004]
- 50 °C (optimum and assay at); Bacillus amyloliquefaciens [Gangadharan 2009]
- 50 °C (recombinant enzyme); Callosobruchus chinensis [Channale 2016]
- 50 °C (wild-type enzyme); Rhizopus arrhizus [Li 2018]
- 50-55 °C; Fusidium sp. [Ohno 1992]
- 50-60 °C; Haloferax mediterranei [Perez-Pomares 2003]
- 50-60 °C (alpha-amylase I); Halalkalibacterium halodurans [Murakami 2007]
- 50-60 °C (optimal temperature in presence of 5 mM Ca2+, variant enzyme 21B); Bacillus amyloliquefaciens [Lee 2006a]
- 50-60 °C (optimal temperature in presence of 5 mM Ca2+, variant enzyme M111); Bacillus amyloliquefaciens [Lee 2006a]
- 50-75 °C (in presence of 5 mM Ca2+, the optimum temperature of AmyQ is between 50 and 75°C); Bacillus amyloliquefaciens [Liu 2010b]
- 52-55 °C; Bacillus subtilis [Das 2004]
- 53-58 °C; Calvatia gigantea [Kekos 1983]
- 54 °C; Sus scrofa, Drosophila melanogaster [Cipolla 2012]
- 55 °C; Bacillus sp. (in: Bacteria), Lacticaseibacillus manihotivorans, Tulipa gesneriana, Bacillus amyloliquefaciens, Bacillus subtilis, Apis mellifera, Carthamus tinctorius, Anoxybacillus flavithermus, Saccharopolyspora sp. A9, Haloterrigena turkmenica, Bacillus sp. MB6 [Igarashi 1998, Aguilar 2000, Ranwala 2000, Demirkan 2005, Najafi 2005b, Babacan 2007, Ben Elarbi 2009, Homaei 2016, Santorelli 2016, Paul 2017]
- 55 °C (assay at); Vigna radiata, Sclerotinia sclerotiorum, Streptomyces fragilis [Tripathi 2008, Ben Abdelmalek-Khedher 2008, Nithya 2017]
- 55 °C (at pH 4.6, with buffer only); Aspergillus flavus [Ali 1989]
- 55 °C (enzyme form alpha-II); Dioscorea dumetorum [Emiola 1980]
- 55 °C (mutants H286 L, H286I, H286S and H286 T); Rhizopus arrhizus [Li 2018]
- 55-60 °C; Bacillus sp. (in: Bacteria), Bacillus sp. KSM-K38 [Hagihara 2001, Homaei 2016]
- 55-60 °C (recombinant enzyme); Bacillus sp. (in: Bacteria) [Ikawa 1998]
- 55-80 °C; Rasamsonia emersonii [Bunni 1989]
- 55-80 °C (temperature optima of mutant enzymes, overview); uncultured bacterium [Yang 2016]
- 6 °C (assay at); Homo sapiens [Gyemant 2009]
- 60 °C; Niallia circulans, [Bacillus] caldovelox, Bacillus subtilis, Saccharomycopsis fibuligera, Clostridium butyricum, Aspergillus niger, Thermoactinomyces vulgaris, Thermomyces lanuginosus, Thermomonospora vulgaris, Streptomyces megasporus, Cryptococcus sp. (in: Fungi), Mycothermus thermophilus, Gracilibacillus dipsosauri, Vibrio sp., Anoxybacillus flavithermus, Halothermothrix orenii, Geobacillus sp., Saitozyma flava, Thermobifida fusca, Brevibacillus laterosporus, Lichtheimia ramosa, Helicoverpa armigera, Anoxybacillus sp. AH1, Bacillus amyloliquefaciens, Bacillus sp. ALSHL3, Bacillus sp. GM8901, Bacillus sp. TS-23 [Takasaki 1982, Bealin-Kelly 1990, Hayashida 1988, Gogoi 1987, Tanaka 1987, Kindle 1983, Allam 1975, Dey 1999, Iefuji 1996, Jensen 1992, Dercova 1991, Aquino 2003a, Deutch 2002, Najafi 2005a, Prakash 2010, Dheeran 2010, Galdino 2011, Yang 2010a, Yang 2010b, Manoj Kumar 2013, Aquino 2003b, De Oliveira 2016, Bhide 2015, Acer 2016, Du 2018]
- 60 °C; further papers [Homaei 2016]
- 60 °C (amylase activity in vivo); Bacillus cereus, Brevibacillus sp., Bacillus licheniformis, Brevibacillus borstelensis [Awasthi 2018]
- 60 °C (assay at); Bacillus licheniformis [Rashid 2010]
- 60 °C (assay at, substrate soluble starch); Bacillus sp. (in: Bacteria) [Chi 2010]
- 60 °C (at pH 4.6, addition of 0.005 M CaCl2); Aspergillus flavus [Ali 1989]
- 60 °C (enzyme form Amyl II and Amyl III); Aspergillus awamori [Anindyawati 1998]
- 60 °C (enzyme form alpha-I anf alpha-III); Dioscorea dumetorum [Emiola 1980]
- 60 °C (enzyme immobilized on aminoalkylsilane-alumina or DEAE-cellulose); Bacillus subtilis [Abdel-Naby 1998]
- 60 °C (enzymes from strain SB, T and F show 2 optima: at 45°C and at 60°C); Bacillus amyloliquefaciens [Welker 1967]
- 60 °C (in the absence of Ca2+); Priestia megaterium [Ghollasi 2010]
- 60 °C (mutant H286P); Rhizopus arrhizus [Li 2018]
- 60 °C (optimal temperature in absence of Ca2+ and presence of 5 mM Ca2+, variant enzyme M77); Bacillus amyloliquefaciens [Lee 2006a]
- 60 °C (optimal temperature in absence of Ca2+ and presence of 5 mM Ca2+, wild-type enzyme); Bacillus amyloliquefaciens [Lee 2006a]
- 60 °C (optimum of the native protein, lower thermophilicity than recombinant protein. The hyperthermophilic alpha-amylase gene from Pyrococcus woesei heterologously expressed in Xanthomonas campestris shows optimal acivity at 95-100°C); Xanthomonas campestris [Konsoula 2008]
- 60 °C (purified recombinant enzyme); Bacillus subtilis [Liu 2010a]
- 60 °C (recombinant chimeric acidic alpha-amylase Ba-Gt-amy); Geobacillus thermoleovorans, Bacillus acidicola [Parashar 2017, Parashar 2016]
- 60 °C (recombinant enzyme); Thermomyces dupontii [Wang 2019]
- 60 °C (recombinant wild-type Ba-amy enzyme); Bacillus acidicola [Parashar 2016]
- 60-64 °C (strain 104-1A); Alicyclobacillus acidocaldarius [Ingle 1978]
- 60-65 °C; Rhizopus sp., Lactobacillus amylovorus, Geobacillus sp. 4j [Prakash 2010, Jiang 2016]
- 60-70 °C (cells grown at 55°C); Geobacillus stearothermophilus, Weizmannia coagulans [Kindle 1983]
- 60-70 °C (recombinant chimeric mutant Ba-Gt-amy); Bacillus acidicola [Parashar 2016]
- 60-80 °C (gelatinized soluble starch is the best substrate at 60°C. The enzyme is optimally active at 70°C, when acting on amylopectin and raw potato starch. As for hydrolysis of corn, cassava, sweet potato, wheat, pea starches and amylose, the optimum reaction temperature is 80°C); Geobacillus sp. 4j [Jiang 2015]
- 60.7 °C (in the presence of 5 mM Ca2+); Priestia megaterium [Ghollasi 2010]
- 61 °C; Rhodothermus marinus [Prakash 2010]
- 62 °C; Moesziomyces antarcticus, Lactobacillus amylovorus [De Mot 1987, Rodriguez Sanoja 2000]
- 62.5 °C; Thermoactinomyces vulgaris [Prakash 2010]
- 65 °C; Bacillus subtilis, Bacillus sp. (in: Bacteria), Bacillus amyloliquefaciens, Thermomyces lanuginosus, Thermomonospora curvata, Lysinibacillus sphaericus, Geobacillus stearothermophilus, Vigna radiata, Lactiplantibacillus plantarum, Staphylothermus marinus, Bacillus cereus [Kindle 1983, Ingle 1978, Glymph 1977, Hamilton 1999, Mishra 1996, Al-Qodah 2007, Al-Qodah 2006, Tripathi 2007, Prakash 2010, Homaei 2016]
- 65 °C (activity measured between 30°C and 80°C at pH 6, optimal activity ranges between 65 and 70°C, half-life of 7 min at 70°C); Bacillus subtilis [Cho 2007]
- 65 °C (enzyme immobilized on chitin or on polyacrylamide); Bacillus subtilis [Abdel-Naby 1998]
- 65 °C (enzymes from strain SB, T and F show 2 optima: at 45°C and at 60°C. Enzmyes from strain N and P show a single optimum at 65°C); Bacillus amyloliquefaciens [Welker 1967]
- 65 °C (isozymes RBSA-1 and BSA-2); Bacillus subtilis [Mitsuiki 2005]
- 65 °C (optimum and assay at); Halothermothrix orenii [Tan 2008]
- 65-70 °C; Bacillus subtilis [Nagarajan 2006]
- 65-70 °C (isozyme RBLA); Bacillus subtilis [Mitsuiki 2005]
- 65-73 °C; Geobacillus stearothermophilus [Ogasahara 1970]
- 70 °C; Lipomyces starkeyi, Thermoactinomyces vulgaris, Geobacillus stearothermophilus, Bacillus sp. (in: Bacteria), Bacillus licheniformis, Alicyclobacillus acidocaldarius, Vigna angularis, Thermomyces lanuginosus, Fusicoccum sp., Bacillus subtilis, Bacillus amyloliquefaciens, Lederbergia lentus, Lipomyces kononenkoae, Halorubrum xinjiangense, Sutcliffiella cohnii, Bacillus sp. Ferdowsicous, Bacillus sp. I-3, Bacillus sp. A-3-15, Laceyella sacchari [Kelly 1985, Shimizu 1978, Kindle 1983, Uchino 1982, Ingle 1978, Mar 2003, Petrova 2000, Champreda 2007, Prakash 2010, Moshfegh 2013, Homaei 2016, Shukla 2015]
- 70 °C (assay at); Bacillus licheniformis [Liu 2008b]
- 70 °C (at pH 4.5); Alicyclobacillus acidocaldarius [Kanno 1986]
- 70 °C (at pH 6.4 or at pH 7.6); Bacillus licheniformis [Ingle 1978]
- 70 °C (in the absence of Ca2+); Geobacillus sp. [Mollania 2010]
- 70 °C (optimum around 70°C); Bacillus sp. (in: Bacteria) [Asoodeh 2010]
- 70 °C (optimum varies according to growth temperature and enzyme isolate); Geobacillus stearothermophilus [Ingle 1978]
- 70-100 °C (hydrolysis of maltodextrin); Geobacillus stearothermophilus [Brumm 1988]

References:
[De Mot 1987] De Mot, R.; Verachtert, H. Purification and characterization of extracellular alpha-amylase and glucoamylase from the yeast Candida antarctica CBS 6678 (1987), Eur. J. Biochem., 164, 643-654.
[Takasaki 1982] Takasaki, Y. Production of maltohexaose by alpha-amylase from Bacillus circulans G-6 (1982), Agric. Biol. Chem., 46, 1539-1547.
[Kelly 1985] Kelly, C.T.; Moriarty, M.E.; Fogarty, W.M. Thermostable extracellular alpha-amylase and alpha-glucosidase of Lipomyces starkeyi (1985), Appl. Microbiol. Biotechnol., 22, 352-358.
[Ohno 1992] Ohno, N.; Ijuin, T.; Song, S.; Uchiyama, S.; Shinoyama, H.; Ando, A.; Fujii, T. Purification and Properties of Amylases Extracellularly Produced by an Imperfect Fungus, Fusidium sp. BX-1 in a Glycerol Medium. (1992), Biosci. Biotechnol. Biochem., 56, 465-471.
[Bealin-Kelly 1990] Bealin-Kelly, F.J.; Kelly, C.T.; Fogarty, W.M. The alpha-amylase of the caldoactive bacterium Bacillus caldovelox (1990), Biochem. Soc. Trans., 18, 310-311.
[Ali 1989] Ali, F.S.; Abdel-Moneim, A.A. Physico-chemical properties of Aspergillus flavus var. columnaris alpha-amylase (1989), Zentralbl. Mikrobiol., 144, 615-621.
[Bunni 1989] Bunni, L.; McHale, L.; McHale, A.P. Production, isolation and partial characterization of an amylase system produced by Talaromyces emersonii CBS 814.70 (1989), Enzyme Microb. Technol., 11, 370-375.
[Brumm 1988] Brumm, P.J.; Hebeda, R.E.; Teague, W.M. Purification and properties of a new, commercial, thermostable Bacillus stearothermophilus alpha-amylase (1988), Food Biotechnol., 2, 67-80.
[Hayashida 1988] Hayashida, S.; Teramoto, Y.; Inoue, T. Production and characterization of raw-potato-starch-digesting alpha-amylase from Bacillus subtilis 65 (1988), Appl. Environ. Microbiol., 54, 1516-1522.
[Gogoi 1987] Gogoi, B.K.; Bezbaruah, R.L.; Pillai, K.R.; Baruah, J.N. Production, purification and characterization of an alpha-amylase produced by Saccharomycopsis fibuligera (1987), J. Appl. Bacteriol., 63, 373-379.
[Tanaka 1987] Tanaka, T.; Ishimoto, E.; Shimomura, Y.; Taniguchi, M.; Oi, S. Purification and some properties of raw starch-binding amylase of Clostridium butyricum T-7 isolated from mesophilic methane sludge (1987), Agric. Biol. Chem., 51, 399-405.
[Sen 1986] Sen, S.; Chakrabarty, S.L. Amylase from Lactobacillus cellobiosus D-39 isolated from vegetable wastes: purification and characterization (1986), J. Appl. Bacteriol., 60, 419-423.
[Kanno 1986] Kanno, M. A Bacillus acidocaldarius alpha-amylase that is highly stable to heat under acidic conditions (1986), Agric. Biol. Chem., 50, 23-31.
[Takasaki 1985] Takasaki, Y. An amylase producing maltotriose from Bacillus subtilis (1985), Agric. Biol. Chem., 49, 1091-1097.
[Bhella 1985] Bhella, R.S.; Altosaar, I. Purification and some properties of the extracellular alpha-amylase from Aspergillus awamori (1985), Can. J. Microbiol., 31, 149-153.
[Shimizu 1978] Shimizu, M.; Kanno, M.; Tamura, M.; Suekane, M. Purification and some properties of a novel alpha-amylase produced by a strain of Thermoactinomyces vulgaris (1978), Agric. Biol. Chem., 42, 1681-1688.
[Takasaki 1983] Takasaki, Y. An amylase producing maltotetraose and maltopentaose from Bacillus circulans (1983), Agric. Biol. Chem., 47, 2193-2199.
[Kindle 1983] Kindle, K.L. Characterization and production of thermostable alpha-amylase (1983), Appl. Biochem. Biotechnol., 8, 153-170.
[Kekos 1983] Kekos, D.; Macris, B.J. Production and characterization of amylase from Calvatia gigantea (1983), Appl. Environ. Microbiol., 45, 935-941.
[Uchino 1982] Uchino, F. A thermostable and unusually acidophilic amylase produced by a thermophilic acidophilic Bacillus sp. (1982), Agric. Biol. Chem., 46, 7-13.
[Emiola 1980] Emiola, L.O. Multiple components of alpha-amylase in germinating tubers of a yam, Dioscorea dumetorum (1980), J. Biochem., 87, 289-295.
[Ingle 1978] Ingle, M.B.; Erikson, R.J. Bacterial alpha-amylases (1978), Adv. Appl. Microbiol., 24, 257-278.
[Glymph 1977] Glymph, J.L.; Stutzenberger, F.J. Production, purification, and characterization of alpha-amylase from Thermomonospora curvata (1977), Appl. Environ. Microbiol., 34, 391-397.
[Allam 1975] Allam, A.M.; Hussein, A.M.; Ragab, A.M. Amylase of the thermophilic actinomycete Thermomonospora vulgaris (1975), Z. Allg. Mikrobiol., 15, 393-398.
[Kato 1975] Kato, K.; Sugimoto, T.; Amemura, A.; Harada, T. A Pseudomonas intracellular amylase with high activity on maltodextrins and cyclodextrins (1975), Biochim. Biophys. Acta, 391, 96-108.
[Igarashi 1998] Igarashi, K.; Hatada, Y.; Hagihara, H.; Saeki, K.; Takaiwa, M.; Uemura, T.; Ara, K.; Ozaki, K.; Kawai, S.; Kobayashi, T.; Ito, S. Enzymatic properties of a novel liquefying alpha-amylase from an alkaliphilic Bacillus isolate and entire nucleotide and amino acid sequences (1998), Appl. Environ. Microbiol., 64, 3282-3289.
[Ogasahara 1970] Ogasahara, K.; Imanishi, A.; Isemura, T. Studies on thermophilic alpha-amylase from Bacillus stearothermophilus. I. Some general and physico-chemical properties of thermophilic alpha-amylase (1970), J. Biochem., 67, 65-75.
[Welker 1967] Welker, N.E.; Campbell, L.L. Crystallization and properties of alpha-amylase from five strains of Bacillus amyloliquefaciens (1967), Biochemistry, 6, 3681-3689.
[Dey 1999] Dey, S.; Agarwal, S.O. Characterization of a thermostable alpha-amylase from a thermophilic Streptomyces megasporus strain SD12 (1999), Indian J. Biochem. Biophys., 36, 150-157.
[Hamilton 1999] Hamilton, L.M.; Kelly, C.T.; Fogarty, W.M. Purification and properties of the raw strach-degrading alpha-amylase of Bacillus sp. IMD 434 (1999), Biotechnol. Lett., 21, 111-115.
[Anindyawati 1998] Anindyawati, T.; Melliawati, R.; Ito, K.; Iizuka, M.; Minamiura, N. Three Different Types of ?-Amylases from Aspergillus awamori KT-11: Their Purifications, Properties, and Specificities. (1998), Biosci. Biotechnol. Biochem., 62, 1351-1357.
[Ikawa 1998] Ikawa, K.; Araki, H.; Tsujino, Y.; Hayashi, Y.; Igarashi, K.; Hatada, Y.; Hagihara, H.; Ozawa, T.; Ozaki, K.; Kobayashi, T.; Ito, S. Hyperexpression of the gene for a Bacillus alpha-amylase in Bacillus subtilis cells: enzymatic properties and crystallization of the recombinant enzyme (1998), Biosci. Biotechnol. Biochem., 62, 1720-1725.
[Iefuji 1996] Iefuji, H.; Chino, M.; Kato, M.; Iimura, Y. Raw-starch-digesting and thermostable alpha-amylase from the yeast Cryptococcus sp. S-2: purification, characterization, cloning and sequencing (1996), Biochem. J., 318, 989-996.
[Chang 1995] Chang, C.T.; Tang, M.S.; Lin, C.F. Purification and properties of alpha-amylase from Aspergillus oryzae ATCC 76080 (1995), Biochem. Mol. Biol. Int., 36, 185-193.
[Jensen 1992] Jensen, B.; Olsen, J. Physicochemical properties of a purified alpha-amylase from the thermophilic fungus Thermomyces lanuginosus (1992), Enzyme Microb. Technol., 14, 112-116.
[Abdel-Naby 1998] Abdel-Naby, M.A.; Hashem, A.M.; Esawy, M.A.; Abdel-Fattah, A.F. Immobilization of Bacillus subtilis alpha-amylase and characterization of its enzymatic properties (1998), Microbiol. Res., 153, 319-325.
[Dercova 1991] Dercova, K.; Augustin, J.; Krajcova, D. Cell growth and alpha-amylase production characteristics of Bacillus subtilis (1991), Folia Microbiol. (Praha), 37, 17-23.
[Mishra 1996] Mishra, R.S.; Maheshwari, R. Amylases of the thermophilic fungus Thermomyces lanuginosus: their purification, properties, action on starch and response to heat (1996), J. Biosci., 21, 653-672.
[Zoltowska 2001] Zoltowska, K. Purification and characterization of alpha-amylases from the intestine and muscle of Ascaris suum (Nematoda) (2001), Acta Biochim. Pol., 48, 763-774.
[Rodriguez Sanoja 2000] Rodriguez Sanoja, R.; Morlon-Guyot, J.; Jore, J.; Pintado, J.; Juge, N.; Guyot, J.P. Comparative characterization of complete and truncated forms of Lactobacillus amylovorus alpha-amylase and role of the C-terminal direct repeats in raw-starch binding (2000), Appl. Environ. Microbiol., 66, 3350-3356.
[Hagihara 2001] Hagihara, H.; Igarashi, K.; Hayashi, Y.; Endo, K.; Ikawa-Kitayama, K.; Ozaki, K.; Kawai, S.; Ito, S. Novel alpha-amylase that is highly resistant to chelating reagents and chemical oxidants from the alkaliphilic Bacillus isolate KSM-K38 (2001), Appl. Environ. Microbiol., 67, 1744-1750.
[Aquino 2003a] Aquino, A.C.; Jorge, J.A.; Terenzi, H.F.; Polizeli, M.L. Studies on a thermostable alpha-amylase from the thermophilic fungus Scytalidium thermophilum (2003), Appl. Microbiol. Biotechnol., 61, 323-328.
[Mar 2003] Mar, S.S.; Mori, H.; Lee, J.H.; Fukuda, K.; Saburi, W.; Fukuhara, A.; Okuyama, M.; Chiba, S.; Kimura, A. Purification, characterization, and sequence analysis of two alpha-amylase isoforms from azuki bean, Vigna angularis, showing different affinity towards beta-cyclodextrin sepharose (2003), Biosci. Biotechnol. Biochem., 67, 1080-1093.
[Petrova 2000] Petrova, S.D.; Ilieva, S.Z.; Bakalova, N.G.; Atev, A.P.; Bhat, M.K.; Kolev, D.N. Production and characterization of extracellular alpha-amylases from the thermophilic fungus Thermomyces lanuginosus (wild and mutant strains) (2000), Biotechnol. Lett., 22, 1619-1624.
[Aguilar 2000] Aguilar, G.; Morlon-Guyot, J.; Trejo-Aguilar, B.; Guyot, J.P. Purification and characterization of an extracellular alpha-amylase produced by Lactobacillus manihotivorans LMG 18010, an amylolytic lactic acid bacterium (2000), Enzyme Microb. Technol., 27, 406-413.
[Wanderley 2004] Wanderley, K.J.; Torres, F.A.; Moraes, L.M.; Ulhoa, C.J. Biochemical characterization of alpha-amylase from the yeast Cryptococcus flavus (2004), FEMS Microbiol. Lett., 231, 165-169.
[Deutch 2002] Deutch, C.E. Characterization of a salt-tolerant extracellular alpha-amylase from Bacillus dipsosauri (2002), Lett. Appl. Microbiol., 35, 78-84.
[Ranwala 2000] Ranwala, A.P.; Miller, W.B. Purification and characterization of an endoamylase from tulip (Tulipa gesneriana) bulbs (2000), Physiol. Plant., 109, 388-395.
[Nirmala 2003] Nirmala, M.; Muralikrishna, G. Three alpha-amylases from malted finger millet (Ragi, Eleusine coracana, Indaf-15) - purification and partial characterization (2003), Phytochemistry, 62, 21-30.
[Das 2004] Das, K.; Doley, R.; Mukherjee, A.K. Purification and biochemical characterization of a thermostable, alkaliphilic, extracellular alpha-amylase from Bacillus subtilis DM-03, a strain isolated from the traditional fermented food of India (2004), Biotechnol. Appl. Biochem., 40, 291-298.
[Ramachandran 2004] Ramachandran, S.; Patel, A.K.; Nampoothiri, K.M.; Chandran, S.; Szakacs, G.; Soccol, C.R.; Pandey, A. Alpha amylase from a fungal culture grown on oil cakes and its properties (2004), Braz. Arch. Biol. Technol., 47, 309-317.
[Najafi 2005a] Najafi, M.F.; Kembhavi, A. One step purification and characterization of an extracellular alpha-amylase from marine Vibrio sp. (2005), Enzyme Microb. Technol., 36, 535-539.
[Mitsuiki 2005] Mitsuiki, S.; Mukae, K.; Sakai, M.; Goto, M.; Hayashida, S.; Furukawa, K. Comparative characterization of raw starch hydrolyzing a-amylases from various Bacillus strains (2005), Enzyme Microb. Technol., 37, 410-416.
[Tsao 2004] Tsao, C.; Hsu, Y.; Chao, L.; Jiang, S. Purification and characterization of three amylases from viscera of hard clam Meretrix lusoria (2004), Fish. Sci., 70, 174-182.
[Patel 2005] Patel, A.K.; Nampoothiri, K.M.; Ramachandran, S.; Szakacs, G.; Pandey, A. Partial purification and characterization of alpha-amylase produced by Aspergillus oryzae using spent-brewing grains (2005), Indian J. Biotechnol., 4, 336-341.
[Demirkan 2005] Demirkan, E.S.; Mikami, B.; Adachi, M.; Higasa, T.; Utsumi, S. alpha-Amylase from B. amyloliquefaciens: purification, characterization, raw starch degradation and expression in E. coli (2005), Process Biochem., 40, 2629-2636.
[Najafi 2005b] Najafi, M.F.; Deobagkar, D.; Deobagkar, D. Purification and characterization of an extracellular alpha-amylase from Bacillus subtilis AX20 (2005), Protein Expr. Purif., 41, 349-354.
[Al-Qodah 2007] Al-Qodah, Z.; Daghstani, H.; Geopel, P.; Lafi, W. Determination of kinetic parameters of alpha-amylase producing thermophile Bacillus sphaericus (2007), Afr. J. Biotechnol., 6, 699-706.
[Nagarajan 2006] Nagarajan, D.R.; Rajagopalan, G.; Krishnan, C. Purification and characterization of a maltooligosaccharide-forming alpha-amylase from a new Bacillus subtilis KCC103 (2006), Appl. Microbiol. Biotechnol., 73, 591-597.
[Champreda 2007] Champreda, V.; Kanokratana, P.; Sriprang, R.; Tanapongpipat, S.; Eurwilaichitr, L. Purification, biochemical characterization, and gene cloning of a new extracellular thermotolerant and glucose tolerant maltooligosaccharide-forming alpha-amylase from an endophytic ascomycete Fusicoccum sp. BCC4124 (2007), Biosci. Biotechnol. Biochem., 71, 2010-2020.
[Murakami 2007] Murakami, S.; Nishimoto, H.; Toyama, Y.; Shimamoto, E.; Takenaka, S.; Kaulpiboon, J.; Prousoontorn, M.; Limpaseni, T.; Pongsawasdi, P.; Aoki, K. Purification and characterization of two alkaline, thermotolerant alpha-amylases from Bacillus halodurans 38C-2-1 and expression of the cloned gene in Escherichia coli (2007), Biosci. Biotechnol. Biochem., 71, 2393-2401.
[Wang 2006] Wang, N.; Zhang, Y.; Wang, Q.; Liu, J.; Wang, H.; Xue, Y.; Ma, Y. Gene cloning and characterization of a novel alpha-amylase from alkaliphilic Alkalimonas amylolytica (2006), Biotechnol. J., 1, 1258-1265.
[Al-Qodah 2006] Al-Qodah, Z. Production and characterization of thermostable alpha-amylase by thermophilic Geobacillus stearothermophilus (2006), Biotechnol. J., 1, 850-857.
[Lee 2006a] Lee, S.; Mouri, Y.; Minoda, M.; Oneda, H.; Inouye, K. Comparison of the wild-type alpha-amylase and its variant enzymes in Bacillus amyloliquefaciens in activity and thermal stability, and insights into engineering the thermal stability of Bacillus alpha-amylase (2006), J. Biochem., 139, 1007-1015.
[Babacan 2007] Babacan, S.; Rand, A.G. Characterization of honey amylase (2007), J. Food Sci., 72, C050-C055.
[Cho 2007] Cho, M.H.; Park, S.E.; Lee, M.H.; Ha, S.J.; Kim, H.Y.; Kim, M.J.; Lee, S.J.; Madsen, S.M.; Park, C.S. Extracellular secretion of a maltogenic amylase from Lactobacillus gasseri ATCC33323 in Lactococcus lactis MG1363 and its application on the production of branched maltooligosaccharides (2007), J. Microbiol. Biotechnol., 17, 1521-1526.
[Tripathi 2007] Tripathi, P.; Lo Leggio, L.; Mansfeld, J.; Ulbrich-Hofmann, R.; Kayastha, A.M. alpha-Amylase from mung beans (Vigna radiata) - correlation of biochemical properties and tertiary structure by homology modelling (2007), Phytochemistry, 68, 1623-1631.
[Konsoula 2008] Konsoula, Z.; Liakopoulou-Kyriakides, M.; Perysinakis, A.; Chira, P.; Afendra, A.; Drainas, C.; Kyriakidis, D.A. Heterologous expression of a hyperthermophilic alpha-amylase in xanthan gum producing Xanthomonas campestris cells (2008), Appl. Biochem. Biotechnol., 149, 99-108.
[Gangadharan 2009] Gangadharan, D.; Nampoothiri, K.M.; Sivaramakrishnan, S.; Pandey, A. Biochemical characterization of raw-starch-digesting alpha amylase purified from Bacillus amyloliquefaciens (2009), Appl. Biochem. Biotechnol., 158, 653-662.
[Liu 2008b] Liu, Y.H.; Lu, F.P.; Li, Y.; Wang, J.L.; Gao, C. Acid stabilization of Bacillus licheniformis alpha amylase through introduction of mutations (2008), Appl. Microbiol. Biotechnol., 80, 795-803.
[Gyemant 2009] Gyemant, G.; Zajacz, A.; Becsi, B.; Ragunath, C.; Ramasubbu, N.; Erdodi, F.; Batta, G.; Kandra, L. Evidence for pentagalloyl glucose binding to human salivary alpha-amylase through aromatic amino acid residues (2009), Biochim. Biophys. Acta, 1794, 291-296.
[Tripathi 2008] Tripathi, P.; Hofmann, H.; Kayastha, A.M.; Ulbrich-Hofmann, R. Conformational stability and integrity of alpha-amylase from mung beans: evidence of kinetic intermediate in GdmCl-induced unfolding (2008), Biophys. Chem., 137, 95-99.
[Valencia-Jimenez 2008b] Valencia-Jimenez, A.; Arboleda, J.W.; Lopez Avila, A.; Grossi-de-Sa, M.F. Digestive alpha-amylases from Tecia solanivora larvae (Lepidoptera: Gelechiidae): response to pH, temperature and plant amylase inhibitors (2008), Bull. Entomol. Res., 98, 575-579.
[Ueda 2008] Ueda, M.; Asano, T.; Nakazawa, M.; Miyatake, K.; Inouye, K. Purification and characterization of novel raw-starch-digesting and cold-adapted alpha-amylases from Eisenia foetida (2008), Comp. Biochem. Physiol. B, 150, 125-130.
[Nikapitiya 2009] Nikapitiya, C.; Oh, C.; Whang, I.; Kim, C.G.; Lee, Y.H.; Kim, S.J.; Lee, J. Molecular characterization, gene expression analysis and biochemical properties of alpha-amylase from the disk abalone, Haliotis discus discus (2009), Comp. Biochem. Physiol. B, 152, 271-281.
[Ben Abdelmalek-Khedher 2008] Ben Abdelmalek-Khedher, I.; Urdaci, M.C.; Limam, F.; Schmitter, J.M.; Marzouki, M.N.; Bressollier, P. Purification, characterization, and partial primary sequence of a major-maltotriose-producing alpha-amylase, ScAmy43, from Sclerotinia sclerotiorum (2008), J. Microbiol. Biotechnol., 18, 1555-1563.
[Tan 2008] Tan, T.C.; Mijts, B.N.; Swaminathan, K.; Patel, B.K.; Divne, C. Crystal structure of the polyextremophilic alpha-amylase AmyB from Halothermothrix orenii: details of a productive enzyme-substrate complex and an N-domain with a role in binding raw starch (2008), J. Mol. Biol., 378, 852-870.
[Prakash 2010] Prakash, O.; Jaiswal, N. alpha-Amylase: an ideal representative of thermostable enzymes (2010), Appl. Biochem. Biotechnol., 160, 2401-2414.
[Ghollasi 2010] Ghollasi, M.; Khajeh, K.; Naderi-Manesh, H.; Ghasemi, A. Engineering of a Bacillus alpha-amylase with improved thermostability and calcium independency (2010), Appl. Biochem. Biotechnol., 162, 444-459.
[Dheeran 2010] Dheeran, P.; Kumar, S.; Jaiswal, Y.K.; Adhikari, D.K. Characterization of hyperthermostable alpha-amylase from Geobacillus sp. IIPTN (2010), Appl. Microbiol. Biotechnol., 86, 1857-1866.
[Liu 2010a] Liu, Y.; Lu, F.; Chen, G.; Snyder, C.L.; Sun, J.; Li, Y.; Wang, J.; Xiao, J. High-level expression, purification and characterization of a recombinant medium-temperature alpha-amylase from Bacillus subtilis (2010), Biotechnol. Lett., 32, 119-124.
[Ben Elarbi 2009] Ben Elarbi, M.; Khemiri, H.; Jridi, T.; Ben Hamida, J. Purification and characterization of alpha-amylase from safflower (Carthamus tinctorius L.) germinating seeds (2009), C. R. Biol., 332, 426-432.
[Liu 2010b] Liu, Y.; Shen, W.; Shi, G.Y.; Wang, Z.X. Role of the calcium-binding residues Asp231, Asp233, and Asp438 in alpha-amylase of Bacillus amyloliquefaciens as revealed by mutational analysis (2010), Curr. Microbiol., 60, 162-166.
[Mollania 2010] Mollania, N.; Khajeh, K.; Hosseinkhani, S.; Dabirmanesh, B. Purification and characterization of a thermostable phytate resistant alpha-amylase from Geobacillus sp. LH8 (2010), Int. J. Biol. Macromol., 46, 27-36.
[Asoodeh 2010] Asoodeh, A.; Chamani, J.; Lagzian, M. A novel thermostable, acidophilic alpha-amylase from a new thermophilic Bacillus sp. Ferdowsicous isolated from Ferdows hot mineral spring in Iran: Purification and biochemical characterization (2010), Int. J. Biol. Macromol., 46, 289-297.
[Yadav 2009] Yadav, J.K.; Prakash, V. Thermal stability of alpha-amylase in aqueous cosolvent systems (2009), J. Biosci., 34, 377-387.
[Galdino 2011] Galdino, A.S.; Silva, R.N.; Lottermann, M.T.; Alvares, A.C.; de Moraes, L.M.; Torres, F.A.; de Freitas, S.M.; Ulhoa, C.J. Biochemical and structural characterization of Amy1: an alpha-amylase from Cryptococcus flavus expressed in Saccharomyces cerevisiae (2011), Enzyme Res., 2011, 157294.
[Rashid 2010] Rashid, N.; Ahmed, N.; Saleem Haider, M.; Haque, I. Effective solubilization and single-step purification of Bacillus licheniformis alpha-amylase from insoluble aggregates (2010), Folia Microbiol. (Praha), 55, 133-136.
[Chi 2010] Chi, M.C.; Chen, Y.H.; Wu, T.J.; Lo, H.F.; Lin, L.L. Engineering of a truncated alpha-amylase of Bacillus sp. strain TS-23 for the simultaneous improvement of thermal and oxidative stabilities (2010), J. Biosci. Bioeng., 109, 531-538.
[Yang 2010a] Yang, C.; Huang, Y.; Chen, C.; Wen, C. Expression of Thermobifida fusca thermostable raw starch digesting alpha-amylase in Pichia pastoris and its application in raw sago starch hydrolysis (2010), J. Ind. Microbiol. Biotechnol., 37, 401-406.
[Yang 2010b] Yang, C.H.; Huang, Y.C.; Chen, C.Y.; Wen, C.Y. Heterologous expression of Thermobifida fusca thermostable alpha-amylase in Yarrowia lipolytica and its application in boiling stable resistant sago starch preparation (2010), J. Ind. Microbiol. Biotechnol., 37, 953-960.
[Priyadharshini 2010b] Priyadharshini, R.; Manoharan, S.; Hemalatha, D.; Gunasekaran, P. Repeated random mutagenesis of alpha-amylase from Bacillus licheniformis for improved pH performance (2010), J. Microbiol. Biotechnol., 20, 1696-1701.
[Moshfegh 2013] Moshfegh, M.; Shahverdi, A.R.; Zarrini, G.; Faramarzi, M.A. Biochemical characterization of an extracellular polyextremophilic alpha-amylase from the halophilic archaeon Halorubrum xinjiangense (2013), Extremophiles, 17, 677-687.
[Perez-Pomares 2003] Perez-Pomares, F.; Bautista, V.; Ferrer, J.; Pire, C.; Marhuenda-Egea, F.C.; Bonete, M.J. alpha-Amylase activity from the halophilic archaeon Haloferax mediterranei (2003), Extremophiles, 7, 299-306.
[Fukushima 2005] Fukushima, T.; Mizuki, T.; Echigo, A.; Inoue, A.; Usami, R. Organic solvent tolerance of halophilic alpha-amylase from a Haloarchaeon, Haloarcula sp. strain S-1 (2005), Extremophiles, 9, 85-89.
[Manoj Kumar 2013] Manoj Kumar, N.; Muthukumaran, C.; Jayaraman, G. Thermostable alpha-amylase enzyme production from Bacillus laterosporus: Statistical optimization, purification and characterization (2013), Biocatal. Agricult. Biotechnol., 2, 38-44.
[Mizutani 2012] Mizutani, K.; Toyoda, M.; Otake, Y.; Yoshioka, S.; Takahashi, N.; Mikami, B. Structural and functional characterization of recombinant medaka fish alpha-amylase expressed in yeast Pichia pastoris (2012), Biochim. Biophys. Acta, 1824, 954-962.
[Cipolla 2012] Cipolla, A.; Delbrassine, F.; Da Lage, J.L.; Feller, G. Temperature adaptations in psychrophilic, mesophilic and thermophilic chloride-dependent alpha-amylases (2012), Biochimie, 94, 1943-1950.
[Aquino 2003b] Aquino, A.C.; Jorge, J.A.; Terenzi, H.F.; Polizeli, M.L. Studies on a thermostable alpha-amylase from the thermophilic fungus Scytalidium thermophilum (2003), Appl. Microbiol. Biotechnol., 61, 323-328 .
[De Oliveira 2016] De Oliveira, A.; Silvestre, M.; Garcia, N.; Alves-Prado, H.; Rodrigues, A.; Paz, M.; Fonseca, G.; Leite, R. Production and catalytic properties of amylases from Lichtheimia ramosa and Thermoascus aurantiacus by solid-state fermentation (2016), ScientificWorldJournal, 2016, 7323875 .
[Nithya 2017] Nithya, K.; Muthukumar, C.; Kadaikunnan, S.; Alharbi, N.S.; Khaled, J.M.; Dhanasekaran, D. Purification, characterization, and statistical optimization of a thermostable alpha-amylase from desert actinobacterium Streptomyces fragilis DA7-7 (2017), 3 Biotech, 7, 350 .
[Karim 2018] Karim, K.M.R.; Husaini, A.; Sing, N.N.; Sinang, F.M.; Roslan, H.A.; Hussain, H. Purification of an alpha amylase from Aspergillus flavus NSH9 and molecular characterization of its nucleotide gene sequence (2018), 3 Biotech, 8, 204 .
[Zhou 2018] Zhou, J.; Li, Z.; Zhang, H.; Wu, J.; Ye, X.; Dong, W.; Jiang, M.; Huang, Y.; Cui, Z. Novel maltogenic amylase CoMA from Corallococcus sp. strain EGB catalyzes the conversion of maltooligosaccharides and soluble starch to maltose (2018), Appl. Environ. Microbiol., 84, e00152-18 .
[Bhanja Dey 2015] Bhanja Dey, T.; Banerjee, R. Purification, biochemical characterization and application of alpha-amylase produced by Aspergillus oryzae IFO-30103 (2015), Biocatal. Agricult. Biotechnol., 4, 83-90 .
[Bhide 2015] Bhide, A.J.; Channale, S.M.; Patil, S.S.; Gupta, V.S.; Ramasamy, S.; Giri, A.P. Biochemical, structural and functional diversity between two digestive alpha-amylases from Helicoverpa armigera (2015), Biochim. Biophys. Acta, 1850, 1719-1728 .
[Awasthi 2018] Awasthi, M.K.; Wong, J.W.C.; Kumar, S.; Awasthi, S.K.; Wang, Q.; Wang, M.; Ren, X.; Zhao, J.; Chen, H.; Zhang, Z. Biodegradation of food waste using microbial cultures producing thermostable alpha-amylase and cellulase under different pH and temperature (2018), Biores. Technol., 248, 160-170 .
[Abdulaal 2018] Abdulaal, W.H. Purification and characterization of alpha-amylase from Trichoderma pseudokoningii (2018), BMC Biochem., 19, 4 .
[Li 2018] Li, S.; Yang, Q.; Tang, B.; Chen, A. Improvement of enzymatic properties of Rhizopus oryzae alpha-amylase by site-saturation mutagenesis of histidine 286 (2018), Enzyme Microb. Technol., 117, 96-102 .
[Acer 2016] Acer, O.e.; Bekler, F.M.; Pirinccioglu, H.; Gueven, R.G.; Gueven, K. Purification and characterization of thermostable and detergent-stable alpha-amylase from Anoxybacillus sp. AH1 (2016), Food Technol. Biotechnol., 54, 70-77 .
[Parashar 2017] Parashar, D.; Satyanarayana, T. Production of chimeric acidic alpha-amylase by the recombinant Pichia pastoris and its applications (2017), Front. Microbiol., 8, 493 .
[Channale 2016] Channale, S.M.; Bhide, A.J.; Yadav, Y.; Kashyap, G.; Pawar, P.K.; Maheshwari, V.L.; Ramasamy, S.; Giri, A.P. Characterization of two coleopteran alpha-amylases and molecular insights into their differential inhibition by synthetic alpha-amylase inhibitor, acarbose (2016), Insect Biochem. Mol. Biol., 74, 1-11 .
[Du 2018] Du, R.; Song, Q.; Zhang, Q.; Zhao, F.; Kim, R.C.; Zhou, Z.; Han, Y. Purification and characterization of novel thermostable and Ca-independent alpha-amylase produced by Bacillus amyloliquefaciens BH072 (2018), Int. J. Biol. Macromol., 115, 1151-1156 .
[Wang 2019] Wang, Y.C.; Zhao, N.; Ma, J.W.; Liu, J.; Yan, Q.J.; Jiang, Z.Q. High-level expression of a novel alpha-amylase from Thermomyces dupontii in Pichia pastoris and its application in maltose syrup production (2019), Int. J. Biol. Macromol., 127, 683-692 .
[Homaei 2016] Homaei, A.; Ghanbarzadeh, M.; Monsef, F. Biochemical features and kinetic properties of alpha-amylases from marine organisms (2016), Int. J. Biol. Macromol., 83, 306-314 .
[Shukla 2016] Shukla, R.J.; Singh, S.P. Structural and catalytic properties of immobilized alpha-amylase from Laceyella sacchari TSI-2 (2016), Int. J. Biol. Macromol., 85, 208-216 .
[Santorelli 2016] Santorelli, M.; Maurelli, L.; Pocsfalvi, G.; Fiume, I.; Squillaci, G.; La Cara, F.; Del Monaco, G.; Morana, A. Isolation and characterisation of a novel alpha-amylase from the extreme haloarchaeon Haloterrigena turkmenica (2016), Int. J. Biol. Macromol., 92, 174-184 .
[Parashar 2016] Parashar, D.; Satyanarayana, T. A chimeric alpha-amylase engineered from Bacillus acidicola and Geobacillus thermoleovorans with improved thermostability and catalytic efficiency (2016), J. Ind. Microbiol. Biotechnol., 43, 473-484 .
[Yang 2016] Yang, J.; Li, L.; Xiao, Y.; Li, J.; Long, L.; Wang, F.; Zhang, S. Identification and thermoadaptation engineering of thermostability conferring residue of deep sea bacterial alpha-amylase AMY121 (2016), J. Mol. Catal. B, 126, 56-63 .
[Jiang 2016] Jiang, T.; Huang, M.; He, H.; Lu, J.; Zhou, X.; Cai, M.; Zhang, Y. Bioprocess exploration for thermostable alpha-amylase production of a deep-sea thermophile Geobacillus sp. in high-temperature bioreactor (2016), Prep. Biochem. Biotechnol., 46, 620-627 .
[Shukla 2015] Shukla, R.; Singh, S. Characteristics and thermodynamics of alpha-amylase from thermophilic actinobacterium, Laceyella sacchari TSI-2 (2015), Process Biochem., 50, 2128-2136 .
[Paul 2017] Paul, J.; Lall, B.; Jadhav, S.; Tiwari, K. Parameters optimization and kinetics study of alpha-amylase enzyme of Bacillus sp. MB6 isolated from vegetable waste (2017), Process Biochem., 52, 123-129 .
[Jiang 2015] Jiang, T.; Cai, M.; Huang, M.; He, H.; Lu, J.; Zhou, X.; Zhang, Y. Characterization of a thermostable raw-starch hydrolyzing alpha-amylase from deep-sea thermophile Geobacillus sp. (2015), Protein Expr. Purif., 114, 15-22 .